Mir302a (MGI:MGI:3619325)
GO-CAM causal activity model. Organism: Mus musculus.

Annotated activities:
- Mir302a acts causally upstream of or within cellular response to leukemia inhibitory factor [expression pattern: PMID 20439489]
- Mir302a acts causally upstream of or within lung development [genetic interaction: PMID 21350014]